Organism: Bacillus subtilis 168
Source: SubtiWiki

Genes in order:
1. fbaA (BSU_37120): fructose-1,6-bisphosphate aldolase
2. ywjH (BSU_37110): transaldolase

Operon: fbaA to ywjH operon
